Perforin-1 (PRF1, UniProt P14222)

Organism: Homo sapiens

Transport:
Granzyme B: Extracellular Space => Cytoplasm (Diffusion); transporter in Cell Membrane

Function:
Plays a key role in secretory granule-dependent cell death, and in defense against virus-infected or neoplastic cells. Plays an important role in killing other cells that are recognized as non-self by the immune system, e.g. in transplant rejection or some forms of autoimmune disease. Can insert into the membrane of target cells in its calcium-bound form, oligomerize and form large pores. Promotes cytolysis and apoptosis of target cells by facilitating the uptake of cytotoxic granzymes.